iECDH1ME8569_1439: genome-scale metabolic model of Escherichia coli DH1
A model in the BiGG Models knowledgebase.

The model has 2755 reactions, 1950 metabolites and 1438 genes. Metabolites by compartment: cytosol 1086, periplasm 479, extracellular space 385.
The model file names no subsystems; reactions are grouped by the subsystem or pathway that their identifiers have in BiGG, VMH, KEGG or MetaCyc, so a group may be only a fragment of its pathway.

Subsystems (reactions, genes):
- Exchange and demand reactions: 373, 0
- Transport, Inner Membrane: 342, 254
- Transport, Outer Membrane Porin: 289, 11
- Glycerophospholipid metabolism: 248, 26
- Cofactor and Prosthetic Group Biosynthesis: 228, 193
- Alternate Carbon Metabolism: 198, 183
- Nucleotide Salvage Pathway: 141, 80
- Cell Envelope Biosynthesis: 134, 53
- Inorganic Ion Transport and Metabolism: 118, 87
- Lipopolysaccharide Biosynthesis / Recycling: 73, 62
- Membrane Lipid Metabolism: 52, 17
- Oxidative Phosphorylation: 49, 91
- Transport, Outer Membrane: 48, 32
- Arginine and proline metabolism: 41, 42
- Murein Recycling: 38, 29
- Purine and Pyrimidine Biosynthesis: 26, 23
- Tyrosine, Tryptophan, and Phenylalanine Metabolism: 23, 24
- tRNA charging: 22, 24
- Glycolysis / Gluconeogenesis: 22, 33
- Threonine and Lysine Metabolism: 19, 19
- Transport: 18, 17
- Valine, leucine, and isoleucine metabolism: 16, 15
- Methionine Metabolism: 16, 15
- Nitrogen metabolism: 15, 19
- Cysteine Metabolism: 15, 26
- Murein Biosynthesis: 15, 10
- Citric Acid Cycle: 14, 21
- Glycine and Serine Metabolism: 14, 14
- Pentose phosphate pathway: 12, 14
- Aromatic Acid Breakdown: 12, 12
- Pyruvate metabolism: 11, 42
- Histidine metabolism: 11, 9
- Alanine and Aspartate Metabolism: 10, 13
- Methylglyoxal Metabolism: 9, 8
- Folate Metabolism: 9, 10
- Anaplerotic Reactions: 8, 10
- Intracellular demand: 7, 0
- Reactions with no subsystem: 6, 13
- Glutamate metabolism: 6, 11
- Biomass and maintenance functions: 4, 2
- Glyoxylate Metabolism: 4, 4
- Lysine metabolism: 3, 3
- C4 photosynthetic carbon assimilation cycle, NAD-ME type: 2, 0
- C4 photosynthetic carbon assimilation cycle, NADP-ME type: 2, 0
- Alternate Carbon: 2, 1
- ROS Detoxification: 2, 4
- Glutathione metabolism: 2, 2
- Alternate Carbon source: 2, 1
- penicillin breakdown: 2, 4
- arsenic detoxification (mammals): 1, 0
- type IV lipoteichoic acid biosynthesis (S. pneumoniae): 1, 0
- gamma-butyrobetaine degradation I: 1, 0
- glycerol degradation I: 1, 0
- sulfoquinovose degradation V: 1, 0
- Benzoate degradation: 1, 1
- Glycine, serine and threonine metabolism: 1, 1
- Alternate Carbon and Nitrogen source, Amines and Polyamines Metabolism: 1, 1
- Other Amino Acid Metabolism: 1, 1
- Sulfite metabolism: 1, 1
- Iron uptake and metabolism: 1, 3
- Butanoate metabolism: 1, 2
- Selenoamino acid metabolism: 1, 1
- superoxide radicals degradation: 1, 1
- Nucleotides and nucleic acids: 1, 0
- itaconate biosynthesis I: 1, 0
- chitin derivatives degradation: 1, 0
- Translation: 1, 1
- Cofactor and Prosthetic Group Metabolism: 1, 4
- Phenylalanine metabolism: 1, 5
- Tryptophan metabolism: 1, 1
- Purine metabolism: 1, 1

Biomass reaction E. coli biomass objective function (iJO1366) - WT - with 53.95 GAM estimate: 0.000223 10-Formyltetrahydrofolate [cytosol] + 0.000223 2-Demethylmenaquinol 8 [cytosol] + 2.5e-05 [2Fe-2S] iron-sulfur cluster [cytosol] + 0.000248 [4Fe-4S] iron-sulfur cluster [cytosol] + 0.000223 5-Methyltetrahydrofolate [cytosol] + 0.000279 Acetyl-CoA [cytosol] + 0.000223 Adenosylcobalamin [cytosol] + 0.499149 L-Alanine [cytosol] + 0.000223 S-Adenosyl-L-methionine [cytosol] + 0.28742 L-Arginine [cytosol] + 0.234232 L-Asparagine [cytosol] + 0.234232 L-Aspartate [cytosol] + 54.12 ATP [cytosol] + 0.000116 Bis-molybdopterin guanine dinucleotide [cytosol] + 2e-06 Biotin [cytosol] + 0.004952 Calcium [cytosol] + 0.000223 Chorismate [cytosol] + 0.004952 Chloride [cytosol] + 0.002944 Cardiolipin (tetrahexadecanoyl, n-C16:0) [periplasm] + 0.00229 Cardiolipin (tetrahexadec-9-enoyl, n-C16:1) [periplasm] + 0.00118 Cardiolipin (tetraoctadec-11-enoyl, n-C18:1) [periplasm] + 0.000168 Coenzyme A [cytosol] + 2.4e-05 Co2+ [cytosol] + 0.008151 Core oligosaccharide lipid A [extracellular space] + 0.129799 CTP [cytosol] + 0.000674 Copper [cytosol] + 0.088988 L-Cysteine [cytosol] + 0.024805 DATP [cytosol] + 0.025612 DCTP [cytosol] + 0.025612 DGTP [cytosol] + 0.024805 DTTP [cytosol] + 0.000223 Enterochelin [cytosol] + 0.000223 Flavin adenine dinucleotide oxidized [cytosol] + 0.006388 Fe2+ [cytosol] + 0.007428 Iron (Fe3+) [cytosol] + 0.255712 L-Glutamine [cytosol] + 0.255712 L-Glutamate [cytosol] + 0.595297 Glycine [cytosol] + 0.154187 Glycogen [cytosol] + 0.000223 Reduced glutathione [cytosol] + 0.209121 GTP [cytosol] + 48.7529 H2O [cytosol] + 0.000223 Heme O [cytosol] + 0.092056 L-Histidine [cytosol] + 0.282306 L-Isoleucine [cytosol] + 0.18569 Potassium [cytosol] + 0.437778 L-Leucine [cytosol] + 3e-06 Lipoate (protein bound) [cytosol] + 0.333448 L-Lysine [cytosol] + 3.1e-05 Malonyl CoA [cytosol] + 0.149336 L-Methionine [cytosol] + 0.008253 Magnesium [cytosol] + 0.000223 5,10-Methylenetetrahydrofolate [cytosol] + 0.000658 Manganese [cytosol] + 7e-06 Molybdate [cytosol] + 7e-06 Molybdopterin cytosine dinucleotide [cytosol] + 7e-06 Molybdopterin guanine dinucleotide [cytosol] + 0.000223 Menaquinol 8 [cytosol] + 0.001345 Two linked disacharide tripeptide murein units (uncrosslinked, middle of chain) [periplasm] + 0.000605 Two disacharide linked murein units, tripeptide crosslinked tetrapeptide (A2pm->D-ala) (middle of chain) [periplasm] + 0.005381 Two linked disacharide tetrapeptide murein units (uncrosslinked, middle of chain) [periplasm] + 0.005448 Two disacharide linked murein units, tetrapeptide corsslinked tetrapeptide (A2pm->D-ala) (middle of chain) [periplasm] + 0.000673 Three disacharide linked murein units (tetrapeptide crosslinked tetrapeptide (A2pm->D-ala) & tetrapeptide corsslinked tetrapeptide (A2pm->D-ala)) (middle of chain) [periplasm] + 0.001787 Nicotinamide adenine dinucleotide [cytosol] + 4.5e-05 Nicotinamide adenine dinucleotide - reduced [cytosol] + 0.000112 Nicotinamide adenine dinucleotide phosphate [cytosol] + 0.000335 Nicotinamide adenine dinucleotide phosphate - reduced [cytosol] + 0.012379 Ammonium [cytosol] + 0.000307 Nickel [cytosol] + 0.012366 Phosphatidylethanolamine (dihexadecanoyl, n-C16:0) [cytosol] + 0.031798 Phosphatidylethanolamine (dihexadecanoyl, n-C16:0) [periplasm] + 0.009618 Phosphatidylethanolamine (dihexadec-9enoyl, n-C16:1) [cytosol] + 0.024732 Phosphatidylethanolamine (dihexadec-9enoyl, n-C16:1) [periplasm] + 0.004957 Phosphatidylethanolamine (dioctadec-11-enoyl, n-C18:1) [cytosol] + 0.012747 Phosphatidylethanolamine (dioctadec-11-enoyl, n-C18:1) [periplasm] + 0.005707 Phosphatidylglycerol (dihexadecanoyl, n-C16:0) [cytosol] + 0.004892 Phosphatidylglycerol (dihexadecanoyl, n-C16:0) [periplasm] + 0.004439 Phosphatidylglycerol (dihexadec-9-enoyl, n-C16:1) [cytosol] + 0.003805 Phosphatidylglycerol (dihexadec-9-enoyl, n-C16:1) [periplasm] + 0.002288 Phosphatidylglycerol (dioctadec-11-enoyl, n-C18:1) [cytosol] + 0.001961 Phosphatidylglycerol (dioctadec-11-enoyl, n-C18:1) [periplasm] + 0.180021 L-Phenylalanine [cytosol] + 0.000223 Protoheme [cytosol] + 0.214798 L-Proline [cytosol] + 0.03327 Putrescine [cytosol] + 0.000223 Pyridoxal 5'-phosphate [cytosol] + 0.000223 Ubiquinol-8 [cytosol] + 0.000223 Riboflavin [cytosol] + 0.209684 L-Serine [cytosol] + 0.000223 Siroheme [cytosol] + 0.004126 Sulfate [cytosol] + 0.006744 Spermidine [cytosol] + 9.8e-05 Succinyl-CoA [cytosol] + 0.000223 5,6,7,8-Tetrahydrofolate [cytosol] + 0.000223 Thiamine diphosphate [cytosol] + 0.246506 L-Threonine [cytosol] + 0.055234 L-Tryptophan [cytosol] + 0.133993 L-Tyrosine [cytosol] + 5.5e-05 Undecaprenyl diphosphate [cytosol] + 0.140101 UTP [cytosol] + 0.411184 L-Valine [cytosol] + 0.000324 Zinc [cytosol] => 53.95 ADP [cytosol] + 53.95 H+ [cytosol] + 53.9459 Phosphate [cytosol] + 0.749831 Diphosphate [cytosol]

Biomass reaction E. coli biomass objective function (iJO1366) - core - with 53.95 GAM estimate: 0.000223 10-Formyltetrahydrofolate [cytosol] + 2.6e-05 [2Fe-2S] iron-sulfur cluster [cytosol] + 0.000223 2-Octaprenyl-6-hydroxyphenol [cytosol] + 0.00026 [4Fe-4S] iron-sulfur cluster [cytosol] + 0.513689 L-Alanine [cytosol] + 0.000223 S-Adenosyl-L-methionine [cytosol] + 0.295792 L-Arginine [cytosol] + 0.241055 L-Asparagine [cytosol] + 0.241055 L-Aspartate [cytosol] + 54.1248 ATP [cytosol] + 0.000122 Bis-molybdopterin guanine dinucleotide [cytosol] + 2e-06 Biotin [cytosol] + 0.005205 Calcium [cytosol] + 0.005205 Chloride [cytosol] + 0.000576 Coenzyme A [cytosol] + 2.5e-05 Co2+ [cytosol] + 0.133508 CTP [cytosol] + 0.000709 Copper [cytosol] + 0.09158 L-Cysteine [cytosol] + 0.026166 DATP [cytosol] + 0.027017 DCTP [cytosol] + 0.027017 DGTP [cytosol] + 0.026166 DTTP [cytosol] + 0.000223 Flavin adenine dinucleotide oxidized [cytosol] + 0.006715 Fe2+ [cytosol] + 0.007808 Iron (Fe3+) [cytosol] + 0.26316 L-Glutamine [cytosol] + 0.26316 L-Glutamate [cytosol] + 0.612638 Glycine [cytosol] + 0.215096 GTP [cytosol] + 48.6015 H2O [cytosol] + 0.094738 L-Histidine [cytosol] + 0.290529 L-Isoleucine [cytosol] + 0.195193 Potassium [cytosol] + 0.019456 KDO(2)-lipid IV(A) [extracellular space] + 0.450531 L-Leucine [cytosol] + 0.343161 L-Lysine [cytosol] + 0.153686 L-Methionine [cytosol] + 0.008675 Magnesium [cytosol] + 0.000223 5,10-Methylenetetrahydrofolate [cytosol] + 0.000691 Manganese [cytosol] + 7e-06 Molybdate [cytosol] + 0.013894 Two disacharide linked murein units, pentapeptide crosslinked tetrapeptide (A2pm->D-ala) (middle of chain) [periplasm] + 0.001831 Nicotinamide adenine dinucleotide [cytosol] + 0.000447 Nicotinamide adenine dinucleotide phosphate [cytosol] + 0.013013 Ammonium [cytosol] + 0.000323 Nickel [cytosol] + 0.017868 Phosphatidylethanolamine (dihexadecanoyl, n-C16:0) [cytosol] + 0.045946 Phosphatidylethanolamine (dihexadecanoyl, n-C16:0) [periplasm] + 0.054154 Phosphatidylethanolamine (dihexadec-9enoyl, n-C16:1) [cytosol] + 0.02106 Phosphatidylethanolamine (dihexadec-9enoyl, n-C16:1) [periplasm] + 0.185265 L-Phenylalanine [cytosol] + 0.000223 Protoheme [cytosol] + 0.221055 L-Proline [cytosol] + 0.000223 Pyridoxal 5'-phosphate [cytosol] + 0.000223 Riboflavin [cytosol] + 0.215792 L-Serine [cytosol] + 0.000223 Siroheme [cytosol] + 0.004338 Sulfate [cytosol] + 0.000223 5,6,7,8-Tetrahydrofolate [cytosol] + 0.000223 Thiamine diphosphate [cytosol] + 0.253687 L-Threonine [cytosol] + 0.056843 L-Tryptophan [cytosol] + 0.137896 L-Tyrosine [cytosol] + 5.5e-05 Undecaprenyl diphosphate [cytosol] + 0.144104 UTP [cytosol] + 0.423162 L-Valine [cytosol] + 0.000341 Zinc [cytosol] => 53.95 ADP [cytosol] + 53.95 H+ [cytosol] + 53.9457 Phosphate [cytosol] + 0.773903 Diphosphate [cytosol]